A biochemical reaction

## Equation
Protein glutamate methyl ester + H2O <=> Protein glutamate + Methanol

## Compounds
  H2O (C00001, H2O)
  Methanol (C00132, CH4O)
  Protein glutamate (C00614, C6H8N2O4R2)
  Protein glutamate methyl ester (C04142, C7H10N2O4R2)

## Substrate-product pairs
  Protein glutamate / Protein glutamate methyl ester (RC00460)
  Methanol / Protein glutamate methyl ester (RC00461)

Name of this reaction: protein-L-glutamate-O4-methyl-ester acylhydrolase
KEGG reaction R02624

## Enzymes
  protein-glutamate methylesterase (EC 3.1.1.61)

## Cross-references
  RHEA: 23239
